A compound

[Properties]
- Formula: C5H9O5R

Name of this compound: alpha-L-Arabinoside
KEGG compound C01032

[Cross-references]
- PubChem: 4275
- ChEBI: 35376
